# References for The Bovine Leukemia Virus Envelope Glycoprotein (BLV-Env) Family (TC 1.G.17)

Apellaniz B., Huarte N., Largo E. and Nieva JL. (2014). The three lives of viral fusion peptides. Chem Phys Lipids. 181:40-55. 24704587
Matsuura, R., K. Inabe, H. Otsuki, K. Kurokawa, N. Dohmae, and Y. Aida. (2019). Three YXXL Sequences of a Bovine Leukemia Virus Transmembrane Protein are Independently Required for Fusion Activity by Controlling Expression on the Cell Membrane. Viruses 11:. 31835517
Meher, G. and H. Chakraborty. (2020). The role of fusion peptides in depth-dependent membrane organization and dynamics in promoting membrane fusion. Chem Phys Lipids 234: 105025. [Epub: Ahead of Print] 33301753
Wilson, K.A., S. Bär, A.L. Maerz, M. Alizon, and P. Poumbourios. (2005). The conserved glycine-rich segment linking the N-terminal fusion peptide to the coiled coil of human T-cell leukemia virus type 1 transmembrane glycoprotein gp21 is a determinant of membrane fusion function. J. Virol. 79: 4533-4539. 15767455